Enzyme class EC 1.16.5.-: Oxidoreductases > Oxidizing metal ions > With a quinone or similar compound as acceptor

Members:

- EC 1.16.5.1: Transferred entry: 7.2.1.3 (ascorbate ferrireductase (transmembrane))
